Pathway figure: Sigma-1 Receptor in Retina: Neuroprotective Effects and Potential Mechanisms
Paper: Sigma-1 Receptor in Retina: Neuroprotective Effects and Potential Mechanisms. Zifen Xu, et al. Int J Mol Sci. 2022 Jul;23(14):7572. PMC9321618, F3
Text mining of the figure suggests these Homo sapiens genes: CAT, NQO1, KEAP1

Caption: An overview of the mechanism of sigma-1 receptor modulates anti-oxidative function in retina through Nrf2 signaling pathway. The activation of sigma-1 receptor enhances releasing of Nrf2 from combined protein Keap1 and transforms from cytoplasm to nuclei. Nrf2 binds to ARE, then upregulates expression of downstream antioxidant genes., finally promoting cell survival and retinal function.
